diuretic hormone 44
KEGG ortholog K28032
Symbol: DH44

Genes in model organisms
  Drosophila melanogaster (fruit fly): Dh44
